Isopentenyl diphosphate biosynthesis via DXP pathway in Rhodococcus opacus (strain B4)

Class: Isoprenoid biosynthesis

Sub-pathway: isopentenyl diphosphate from 1-deoxy-D-xylulose 5-phosphate
Step 2 of 6: 2-C-methyl-D-erythritol 4-phosphate cytidylyltransferase, gene ispD (ROP_43780), UniProt C1BAC2, EC 2.7.7.60
  2-C-methyl-D-erythritol 4-phosphate + CTP + H(+) = 4-CDP-2-C-methyl-D-erythritol + diphosphate [RHEA:13429]
  Evidence for the pathway: by sequence model
Step 4 of 6: 2-C-methyl-D-erythritol 2,4-cyclodiphosphate synthase, gene ispF (ROP_43790), UniProt C1BAC3, EC 4.6.1.12
  4-CDP-2-C-methyl-D-erythritol 2-phosphate = 2-C-methyl-D-erythritol 2,4-cyclic diphosphate + CMP [RHEA:23864]
  Cofactors: a divalent metal cation
  Function: Involved in the biosynthesis of isopentenyl diphosphate (IPP) and dimethylallyl diphosphate (DMAPP), two major building blocks of isoprenoid compounds. Catalyzes the conversion of 4-diphosphocytidyl-2-C-methyl-D-erythritol 2-phosphate (CDP-ME2P) to 2-C-methyl-D-erythritol 2,4-cyclodiphosphate (ME-CPP) with a corresponding release of cytidine 5-monophosphate (CMP).
  Evidence for the pathway: by sequence model
Step 5 of 6: 4-hydroxy-3-methylbut-2-en-1-yl diphosphate synthase (flavodoxin), gene ispG (ROP_66240), UniProt C1B2V4, EC 1.17.7.3
  (2E)-4-hydroxy-3-methylbut-2-enyl diphosphate + oxidized [flavodoxin] + H2O + 2 H(+) = 2-C-methyl-D-erythritol 2,4-cyclic diphosphate + reduced [flavodoxin] [RHEA:43604]
  Cofactors: [4Fe-4S] cluster
  Evidence for the pathway: by sequence model
Step 6 of 6: 4-hydroxy-3-methylbut-2-enyl diphosphate reductase, gene ispH (ROP_59320), UniProt C1AYI4, EC 1.17.7.4
  isopentenyl diphosphate + 2 oxidized [2Fe-2S]-[ferredoxin] + H2O = (2E)-4-hydroxy-3-methylbut-2-enyl diphosphate + 2 reduced [2Fe-2S]-[ferredoxin] + 2 H(+) [RHEA:24488]
  dimethylallyl diphosphate + 2 oxidized [2Fe-2S]-[ferredoxin] + H2O = (2E)-4-hydroxy-3-methylbut-2-enyl diphosphate + 2 reduced [2Fe-2S]-[ferredoxin] + 2 H(+) [RHEA:24825]
  Cofactors: [4Fe-4S] cluster
  Evidence for the pathway: by sequence model
